MNXR123244: RXN0-5269.c

Reaction: (S)-lactate = pyruvate + 2 e(-)
Not balanced or not checked.
Compounds:
- (S)-lactate (MNXM1371363; chebi:16651), C3H5O3, charge -1, SMILES C[C@H](O)C(=O)[O-]
- pyruvate (MNXM23; chebi:15361), C3H3O3, charge -1, SMILES CC(=O)C(=O)[O-]
- e(-) (MNXM861; chebi:10545)

The same reaction in each source database:
- MetaCyc RXN0-5269: pyruvate + 2 H+ + 2 E- => (S)-lactate
- ModelSEED rxn26299 (RXN0-5269.c): Pyruvate + 2 H+ + 2 e- = L-Lactate
